Pbx1 (pre B cell leukemia homeobox 1)
Mus musculus, TRRUST v2

Content: regulatory links found by sentence-based text mining and checked by hand

Activated targets (8):
- Pbx1 (pre B cell leukemia homeobox 1): PMID 19115252
- Alx1 (ALX homeobox 1): PMID 20627960
- Mc2r (melanocortin 2 receptor): PMID 17082260
- Pax3 (paired box 3): PMID 18849531
- Cyp17a1 (cytochrome P450, family 17, subfamily a, polypeptide 1): PMID 7913464
- Fgf10 (fibroblast growth factor 10): PMID 24591256
- Pf4 (platelet factor 4): PMID 12609849
- Cdh1 (cadherin 1): PMID 21746878

Targets reported both ways (1):
- Cdkn2b (cyclin dependent kinase inhibitor 2B): PMID 21746878

Targets, direction not stated (4):
- Dcc (DCC netrin 1 receptor): PMID 22748019
- Hoxb1 (homeobox B1): PMID 19115252
- Myog (myogenin): PMID 15870273
- Pax6 (paired box 6): PMID 17049510
